Pathway figure: Bright Side of Fusarium oxysporum: Secondary Metabolites Bioactivities and Industrial Relevance in Biotechnology and Nanotechnology
Paper: Bright Side of Fusarium oxysporum: Secondary Metabolites Bioactivities and Industrial Relevance in Biotechnology and Nanotechnology. Sabrin R. M. Ibrahim, et al. J Fungi (Basel). 2021 Nov;7(11):943. PMC8625159, SF2

Caption: Possible biosynthetic pathway of fusaricates A-G (65–71) [].
